RPP25 (ribonuclease P/MRP 25kDa subunit)
Signalling relations curated in SPIKE. Organism: Homo sapiens.

Interacts with: POP1 (Y2H) [PMID 17145710]; POP7 (Y2H) [PMID 17145710]; RPP14 (Y2H) [PMID 17145710]; POP5 (Y2H) [PMID 17145710]; POP4 (Y2H) [PMID 17145710]